Regulator: G1/S_transition
Type: phenotype
Organism: Homo sapiens
Identifier: SIGNOR-PH50

Targets:
1. G1/S_transition (phenotype) up-regulates DNA_replication (phenotype) (indirect). PMID 21524151